Regulon: AT5G51190 regulon
Species: Arabidopsis thaliana
Database: AGRIS AtRegNet
Regulator gene: Integrase-type DNA-binding superfamily protein

Targets (6):
- BGLU46 (AT1G61820), beta glucosidase 46: direct, Taylor-Teeples et al. 2014, PMID 25533953
- VND7 (AT1G71930), vascular related NAC-domain protein 7: direct, Taylor-Teeples et al. 2014, PMID 25533953
- IRX9 (AT2G37090), Nucleotide-diphospho-sugar transferases superfamily protein: direct, Taylor-Teeples et al. 2014, PMID 25533953
- PAL4 (AT3G10340), phenylalanine ammonia-lyase 4: direct, PMID 25533953
- MYB46 (AT5G12870), myb domain protein 46: direct, Taylor-Teeples et al. 2014, PMID 25533953
- IRX6 (AT5G15630), COBRA-like extracellular glycosyl-phosphatidyl inositol-anchored protein family: direct, Taylor-Teeples et al. 2014, PMID 25533953
